Complex: Pdlim1-Alpha-actinin-1 complex
Organism: Rattus norvegicus
Source: CORUM 5.0

Subunits:
- Actn1
- Pdlim1